Phenolphthalein
Mus musculus, Comparative Toxicogenomics Database, MeSH D020113

Interactions in context:
- Phenolphthalein inhibits the reaction [POR protein affects the reaction [Benzo(a)pyrene results in increased chemical synthesis of benzo(a)pyrene-7,8-dihydrodiol-9,10-epoxide-DNA]] (PMID 28111842)

Effects on cell and tissue processes:
- Phenolphthalein results in increased apoptotic process (PMID 23677914)
- Phenolphthalein inhibits the reaction [POR protein affects the reaction [Benzo(a)pyrene results in increased cellular response to DNA damage stimulus]], in Liver (PMID 28111842)
- Phenolphthalein affects regulation of centrosome duplication (PMID 23677914)
- Phenolphthalein affects tubulin complex assembly (PMID 23677914)
